IL-1 signaling leads to actin stress fiber formation
The biology of interleukin-1: emerging concepts in the regulation of the actin cytoskeleton and cell junction dynamics. Pearl P. Y. Lie, et al. Cell Mol Life Sci. ;69(4):487-500. PMC3297025, Fig. 1

IL-1 signaling leads to actin stress fiber formation. The IL-1 signaling complex (green symbols) is assembled when IL-1 binds to its receptor IL-1RI. The heterodimeric receptor complex consisting of IL-1RI and IL-1RAcP leads to the recruitment of MyD88 and IRAKs (see text). Subsequently, IRAK4 phosphorylates IRAK1, which in turn phosphorylates Pellino-1, an E3-ligase that causes poly-ubiquitination (Uq, yellow symbols) of IRAK1. Traf6 is also polyubiquitinated as a result of IRAK2 activity. These events lead to the activation of the NF-κB pathway (purple symbols) by providing a platform for the recruitment of TGF-β activated kinase 1 (TAK1, a MAPK kinase kinase) and the IKK complex. TAK1 activates IKK2, which in turn phosphorylates IκBα, thereby freeing NF-κB. The nuclear translocation of NF-κB leads to the transcriptional regulation of multiple genes (e.g., increased MLCK expression, see text). MLCK phosphorylates myosin light chain (MLC), thereby promoting actomyosin contraction (pink symbols). Other than the NF-kB pathway, IL-1 signaling also activates the Rho-ROCK pathway (blue symbols, see text). Phosphorylation of ROCK and LIM kinase (LIMK) leads to the phosphorylation and inactivation of cofilin, thereby promoting actin stabilization. Additionally, ROCK inhibits MLC phosphatase and thus promotes actomyosin contraction. As such, IL-1 signaling leads to the remodeling of actin filaments associated with intercellular junctions (dark purple symbols) or focal adhesion complexes (orange symbols)

Candidate Homo sapiens genes, from OCR of the figure and alias matching: RHO, TRAF6, MYD88, IRAK2, IRAK1, IRAK4
